A compound

Properties:
  Formula: C16H24O3
  Exact mass: 264.1725
  Mol weight: 264.36

Classification:
  Phytochemical compounds > Terpenoids > Sesquiterpenoids (C15) > Bisabolanes

This compound is Dehydrojuvabione.
KEGG compound C09657
Also called: (4R)-4-[(1R)-1,5-Dimethyl-3-oxo-4-hexenyl]-1-cyclohexene-1-carboxylic acid methyl ester

Cross-references:
  CAS: 16060-78-9
  PubChem: 11847
  KNApSAcK: C00003126
  NIKKAJI: J14.915B
